TMEM30CP (Homo sapiens): relations recorded in Comparative Toxicogenomics Database

TMEM30CP is affected by benzo[a]pyrene [PMID 27901495]; bisphenol A [PMID 31601247]; cadmium atom [PMID 35301059]; fulvestrant [PMID 31601247]; valproic acid [PMID 29154799].